Reaction: NADH (MNXM10) + 2 H(+) (MNXM1) + imidazole-4-acetate (MNXM728089) + O2 (MNXM735438) = 4-oxo-4,5-dihydroimidazole-5-acetic acid (MNXM1371169) + NAD(+) (MNXM8) + H2O (WATER)
Mass and charge balanced.
Compounds:
- NADH (MNXM10; chebi:57945), C21H27N7O14P2, charge -2, SMILES NC(=O)C1=CN([C@@H]2O[C@H](COP(=O)([O-])OP(=O)([O-])OC[C@H]3O[C@@H](N4C=NC5=C4N=CN=C5N)[C@H](O)[C@@H]3O)[C@@H](O)[C@H]2O)C=CC1
- H(+) (MNXM1; mnx:PROTON), H, charge 1, SMILES [H+]
- imidazole-4-acetate (MNXM728089; chebi:57969), C5H5N2O2, charge -1, SMILES O=C([O-])CC1=CNC=N1
- O2 (MNXM735438; chebi:15379), O2, charge 0, SMILES O=O
- 4-oxo-4,5-dihydroimidazole-5-acetic acid (MNXM1371169; chebi:27850), C5H6N2O3, charge 0, SMILES O=C(O)CC1NC=NC1=O
- NAD(+) (MNXM8; chebi:57540), C21H26N7O14P2, charge -1, SMILES NC(=O)C1=CC=C[N+]([C@@H]2O[C@H](COP(=O)([O-])OP(=O)([O-])OC[C@H]3O[C@@H](N4C=NC5=C4N=CN=C5N)[C@H](O)[C@@H]3O)[C@@H](O)[C@H]2O)=C1
- H2O (WATER; mnx:WATER), H2O, charge 0, SMILES [H]O[H]

The same reaction in each source database:
- KEGG: Imidazole-4-acetate + Oxygen + NADH + H+ <=> 4-Imidazolone-5-acetate + NAD+ + H2O

Names: imidazole-4-acetate,NADH:oxygen oxidoreductase (5-hydroxylating); imidazoleacetate 4-monooxygenase
EC numbers: 1.14.13.5 (imidazoleacetate 4-monooxygenase)
Source identifiers: KEGG R04066
MetaNetX MNXR197572
